MNXR183042: reaction in the MetaNetX namespace

Reaction: D-glucose (MNXM1364061) + N(4)-(alpha-D-Glc-(1->3)-alpha-D-Man-(1->2)-alpha-D-Man-(1->2)-alpha-D-Man-(1->3)-[alpha-D-Man-(1->2)-alpha-D-Man-(1->3)-[alpha-D-Man-(1->2)-alpha-D-Man-(1->6)]-alpha-D-Man-(1->6)]-beta-D-Man-(1->4)-beta-D-GlcNAc-(1->4)-beta-D-GlcNAc)-L-Asn residue (MNXM63409) = N(4)-(alpha-D-Glc-(1->3)-alpha-D-Glc-(1->3)-alpha-D-Man-(1->2)-alpha-D-Man-(1->2)-alpha-D-Man-(1->3)-[alpha-D-Man-(1->2)-alpha-D-Man-(1->3)-[alpha-D-Man-(1->2)-alpha-D-Man-(1->6)]-alpha-D-Man-(1->6)]-beta-D-Man-(1->4)-beta-D-GlcNAc-(1->4)-beta-D-GlcNAc)-L-Asn residue (MNXM63408) + H2O (WATER)
Mass and charge balanced.

The same reaction in each source database:
- ModelSEED rxn39573: H2O + (Glc)2(GlcNAc)2(Man)9(Asn)1 = D-Glucose + (Glc)1(GlcNAc)2(Man)9(Asn)1
